Caption: Metabolic engineering strategy for α-bisabolol production in Saccharomyces cerevisiae. The engineered pathway depicts key steps from central carbon metabolism (glucose) to α-bisabolol biosynthesis. Black arrows represent reactions catalyzed by the core endogenous mevalonate (MVA) pathway. Red arrows indicate heterologously introduced or enhanced enzymatic steps specific to bisabolol production. Abbreviations: Pdc, pyruvate decarboxylase; Ald, aldehyde dehydrogenase; Acs, acetyl-CoA synthetase; Erg10, acetyl-CoA C-acetyltransferase (thiolase); Erg13, hydroxymethylglutaryl-CoA synthase (HMG-CoA synthase); tHMG1, truncated hydroxymethylglutaryl-CoA reductase (HMG-CoA reductase); Erg12, mevalonate kinase; Erg8, phosphomevalonate kinase; Erg19, diphosphomevalonate decarboxylase; Idi, isopentenyl diphosphate isomerase; Erg20, farnesyl diphosphate synthase; OsTPS1, Oryza sativa α-bisabolol synthase (heterologous terpene synthase); IPP, isopentenyl diphosphate; DMAPP, dimethylallyl diphosphate; GPP, geranyl diphosphate; FPP, farnesyl diphosphate
Paper: Engineered Saccharomyces cerevisiae for High-Yield and Sustainable Production of α-Bisabolol via Combinatorial Genomic Integration and Pathway Amplification. Zichen Wu, et al. J Fungi (Basel). 2026 Apr;12(4). PMC13118236, F1
Pathway figure: Metabolic engineering strategy for Alpha-bisabolol production in Saccharomyces cerevisiae
